sphingolipid biosynthesis (mammals) (MetaCyc pathway)

8 reactions in ModelSEED biochemistry, ordered through shared intermediates.

1. L-Serine + H+ + Palmitoyl-CoA <=> CoA + CO2 + 3-Dehydrosphinganine
  Palmitoyl-CoA:L-serine C-palmitoyltransferase (decarboxylating), rxn00948; EC 2.3.1.50
2. NADP + Sphinganine <=> NADPH + H+ + 3-Dehydrosphinganine
  Sphinganine:NADP+ 3-oxidoreductase, rxn02134; EC 1.1.1.102; dG'0 6.2 +/- 0.3 kcal/mol (eQuilibrator)
3. H2O + Sphingomyelin <=> H+ + Ceramide + Phosphocholine
  Sphingomyelin cholinephosphohydrolase, rxn01844; EC 3.1.4.12
4. H2O + Sphingomyelins <=> Sphingosyl-phosphocholine + Fatty-Acids
  sphingomyelin deacylase, rxn22785; EC 3.5.1.109
5. Sphinganine + Fatty-Acyl-CoA <=> CoA + H+ + Plant-Ceramides-I
  RXN-7792.c, rxn24441; EC 2.3.1.-
6. Sphinganine + ACYL-COA <=> CoA + H+ + CPD3DJ-82
  unnamed reaction, rxn44771
7. O2 + 2 H+ + CPD3DJ-82 + 2 FERROCYTOCHROME-B5 <=> 2 H2O + Ceramide + 2 FERRICYTOCHROME-B5
  unnamed reaction, rxn47461
8. H2O + H+ + Sphingomyelin <=> Sphingosyl-phosphocholine + Fatty-Acids
  unnamed reaction, rxn46404

Classes: Sphingolipid Biosynthesis; Fatty Acid and Lipid Biosynthesis

Contains: ceramide de novo biosynthesis; sphingomyelin metabolism